Pathway figure: This schematic diagram illustrates the mechanisms by which activated GLP-1R elevate repair of oxidative DNA damage and increase neuronal survival
Paper: Activation of GLP-1 Receptor Enhances Neuronal Base Excision Repair via PI3K-AKT-Induced Expression of Apurinic/Apyrimidinic Endonuclease 1. Jenq-Lin Yang, et al. Theranostics. 2016;6(12):2015-2027. PMC5039677, F7
Possible Homo sapiens genes, matched automatically to the figure's text: ADCY8, ADCY2, ADCY1, ADCY7, MAPK3, ADCY3, ADCY9, PIK3R5, PRKAR2B, PIK3R4, PIK3CA, ADCY4, ADCY6, PIK3CD, ADCY10, ADCY5, MAPK1, PRKACG, PRKAR1A, APEX1, PIK3R6, PIK3CB, PRKACB, PIK3CG, PIK3R3, PRKACA, MAP2K2, PRKAR1B, PRKAR2A, MAP2K1

Caption: This schematic diagram illustrates the mechanisms by which activated GLP-1R elevate repair of oxidative DNA damage and increase neuronal survival. The expression GLP-1 and its receptors occurs in the central nervous system and is involved in neuronal protection. Two major signaling pathways are triggered, including PKA-Erk (dotted-line arrow) and PI3K-AKT (filled-line arrow), when GLP-1R is activated. Results of our study suggested that PI3K-AKT is the key downstream signaling pathway regulating APE1 expression, elevation DNA repair efficiency, and increasing neuronal survival after oxidative insults. (AC: adenylyl cyclase; cAMP: cyclic adenosine monophosphate; PKA: protein kinase A; MEK: mitogen-activated protein kinase kinase; ERK: mitogen-activated protein kinase; PI3K: phosphatidylinositide 3-kinase; AKT: protein kinase B; CREB: cAMP response element binding protein).
